Pathway figure: Exosomal linc-ROR mediates crosstalk between cancer cells and adipocytes to promote tumor growth in pancreatic cancer
Paper: Exosomal linc-ROR mediates crosstalk between cancer cells and adipocytes to promote tumor growth in pancreatic cancer. Zhaowei Sun, et al. Mol Ther Nucleic Acids. 2021 Dec 3;26:253-268. PMC8413664, F8

Caption: PC-cell-derived exosomal linc-ROR induces adipocytes to dedifferentiate into preadipocyte/fibroblast-like cells, which in turn sustain PC cell growth and invasion by activating the HIF1α-ZEB1 signaling pathway through the cytokine IL-1β.
